gamma-resorcylic acid
Equus caballus, Comparative Toxicogenomics Database, MeSH C412605

Effects on cell and tissue processes:
- gamma-resorcylic acid promotes the reaction [Tetradecanoylphorbol Acetate results in increased reactive oxygen species metabolic process], in Neutrophils (PMID 24060682)
